Pathway figure: Cleaved PINK1 in Neuronal Development, Synaptogenesis, and Plasticity: Implications for Parkinson’s Disease
Paper: Role of Cleaved PINK1 in Neuronal Development, Synaptogenesis, and Plasticity: Implications for Parkinson’s Disease. Smijin K. Soman, et al. Front Neurosci. 2021;15:769331. PMC8593325, F3
Possible Homo sapiens genes, matched automatically to the figure's text: BDNF, PINK1, PARL
Possible Mus musculus genes, matched automatically to the figure's text: Bdnf, Pink1, Tim, Parl

Caption: Schematic of the non-canonical role of c-PINK1 in neuronal function. Conditional proteolytic processing: In healthy neurons, most mitochondria are highly functional, as evident by an adequate ΔΨm that enables the import of PINK1 via the TOM-TIM protein import complex at the OMM and IMM, respectively. In healthy mitochondria, PINK1 is cleaved by PARL and MPP at the IMM, and the cleaved PINK1 (c-PINK1) is retro-translocated to the cytosol to exert extra-mitochondrial functions. PINK1-PKA-CREB-BDNF signaling; Mitochondria with optimum ΔΨm proteolytically processes f-PINK1 to c-PINK1. The c-PINK1 stabilizes and retro-translocated to the cytosol and phosphorylates the catalytic subunit of PKA and enhances PKA mediated CREB activation, resulting in upregulated BDNF expression and release. BDNF, a neurotrophic factor augments neuronal plasticity. c-PINK1 degradation through N-end rule pathway: The N-end rule specific E3 enzymes UBR1, UBR2, and UBR4 recognize the N-terminal phenylalanine residue of c- PINK1 for proteasomal degradation. AKT activation: Activation of PINK1 leads to phosphorylation of cytosol localized AKT. Mitochondrial movement: f-PINK1 phosphorylates Miro1 to arrest mitochondrial movement. However, c-PINK1 can activate PKA-mediated phosphorylation of Miro2 to enhance the anterograde movement of mitochondria in dendrites and axons. Anti-apoptotic: PINK1 interacts with and phosphorylates Bcl-xL, an anti-apoptotic protein, hindering the pro-apoptotic cleavage of Bcl-xL. Degradation of misfolded proteins: Parkin, PINK1, and DJ-1 form a PPD complex to promote ubiquitination and degradation of Parkin substrates and PINK1 mutation leads to decreased degradation and accumulation of abnormally folded Parkin substrates.
